Regulon: AdaA regulon
Organism: Bacillus clausii KSM-K16
Source: RegPrecise 3
Regulator type: Transcription factor
Regulation mode: activator
Size: 3 genes in 2 operons
Method: comparative genomics reconstruction; positions are relative to the first gene's start codon
Biological process: DNA alkylation response
Regulator family: AraC
Regulator locus tag: ABC3153
Regulog: AdaA - Bacillales

Regulated operons:
Operon adaA-adaB
  Site: TTTGTTAT-(0)-CTTGCTAT at -137 (score 8.3)
  adaA (ABC3153): Methylphosphotriester-DNA alkyltransferase / Transcriptional regulator of adaptative response to DNA alkylation, AraC/XylS family
  adaB (ABC3154): Methylated-DNA--protein-cysteine methyltransferase (EC 2.1.1.63)
Operon alkA
  Site: AGCAAGAT-(0)-AACAAAAT at -99 (score -1.5)
  alkA (ABC3152): DNA-3-methyladenine glycosylase II (EC 3.2.2.21)
